Text mining of the figure suggests these Homo sapiens genes: FGFR2, CACNG4, FGF20, MPI, PRKCA, NAT2, IKBKG, RRAS, DUSP10, RELB, TNF, MAX, FLNA, DUSP14, EGFR, TGFB1, NFATC2, TGFB2, PTEN, MEF2C, MAK

Caption: MAPK signaling highlighted in KEGG pathway analysis in parallel with SPIA pathway analysis by using microarray result of SNU-2335 set. Genes that were upregulated more than two-fold were highlighted in red in KEGG diagram and the list from SPIA pathway. Genes that were downregulated more than two-fold were highlighted in blue in KEGG diagram and the list from SPIA pathway. Genes that were up- or downregulated more than 1.5-fold were highlighted in purple in KEGG diagram.
Paper: Establishment and Characterization of Paired Primary and Peritoneal Seeding Human Colorectal Cancer Cell Lines: Identification of Genes That Mediate Metastatic Potential. Soon-Chan Kim, et al. Transl Oncol. 2018 Oct;11(5):1232-1243. PMC6097464, Supplementary Figure 6
Pathway figure: MAPK signaling highlighted in KEGG pathway analysis in parallel with SPIA pathway analysis by using microarray result of SNU-2335 set
